AXL (Homo sapiens): relations recorded in Comparative Toxicogenomics Database
Gene-to-gene relations here were derived automatically, often by joining two papers through a shared chemical. They need not mean that one gene acts on the other.

AXL has its expression controlled by NAT10 [PMID 35877022]; NOG [PMID 27188386].
AXL has its state changed by AQP7 [PMID 11972053, 32406909]; AQP9 [PMID 11972053, 19341753, 32406909]; AS3MT [PMID 28537708, 32406909]; CTSL [PMID 23968587, 32406909]; GSTO1 [PMID 16930657, 32406909]; PNP [PMID 12928150, 19248796, 32406909]; SLCO1B1 [PMID 16479312, 32406909].
AXL is affected by 2,3,7,8-tetrachlorodibenzodioxine [PMID 12377990, 32109520]; 2-palmitoylglycerol [PMID 37199045]; 3,4-dichloroaniline [PMID 24172598]; 5-aza-2'-deoxycytidine [PMID 18522535, 23300844]; 7,12-dimethyltetraphene [PMID 21527772]; Aflatoxin B2 alpha [PMID 30157460]; Arsenic [PMID 32525701]; Copper [PMID 20971185]; N(alpha)-methyl-L-tryptophan [PMID 31054353]; N-methyl-4-phenylpyridinium [PMID 24810058]; N-methyl-N'-nitro-N-nitrosoguanidine [PMID 12634122]; S-(1,2-dichlorovinyl)-L-cysteine [PMID 35811015]; Selenium [PMID 19244175]; T-2 toxin [PMID 34581912]; Vitamin E [PMID 19244175]; actinomycin D [PMID 21527772]; adefovir pivoxil [PMID 25596134]; aflatoxin B1 [PMID 21527772, 21641981, 27153756]; aristolochic acid A [PMID 33212167]; arsenite(3-) [PMID 32406909]; benzo[a]pyrene [PMID 21632981, 21871943, 22316170, 27901495, 30157460, 32234424]; benzo[a]pyrene diol epoxide I [PMID 19150397]; benzo[e]pyrene [PMID 30157460]; bis(2-ethylhexyl) phthalate [PMID 31163220]; bisphenol A [PMID 29718440, 34947998, 36232920].
AXL is affected by cadmium dichloride [PMID 25596134]; carbamazepine [PMID 25979313]; chloroacetaldehyde [PMID 25596134]; cidofovir anhydrous [PMID 25596134]; cisplatin [PMID 16061661, 21151649, 23300844, 25596134]; clodronic acid [PMID 25596134]; cobalt dichloride [PMID 17553155, 19320972]; copper(II) oxide [PMID 22077320]; copper(II) sulfate [PMID 19549813]; cyclophosphamide [PMID 21527772]; cyclosporin A [PMID 25562108, 25596134, 27989131]; cytarabine [PMID 21198554]; dioxygen [PMID 25596134]; diuron [PMID 24172598]; dorsomorphin [PMID 27188386]; doxorubicin [PMID 22008532, 29803840]; ethyl methanesulfonate [PMID 23649840]; etoposide [PMID 21527772]; ifosfamide [PMID 25596134]; leflunomide [PMID 28988120]; methapyrilene [PMID 30157460]; methyl methanesulfonate [PMID 21527772, 23649840]; methylparaben [PMID 31745603]; mithramycin [PMID 18522535]; paracetamol [PMID 22230336].
AXL is affected by pinostrobin [PMID 37777166]; quercetin [PMID 21632981]; silicon dioxide [PMID 25895662]; simvastatin [PMID 17428261]; sodium arsenite [PMID 29301061]; sunitinib [PMID 31533062]; tris(2-butoxyethyl) phosphate [PMID 29024780]; urethane [PMID 28818685]; valproic acid [PMID 24383497, 26272509, 27188386, 28001369, 29154799]; vitamin K [PMID 26206560]; warfarin [PMID 26206560]; zoledronic acid [PMID 24714768, 25596134].
AXL is in a complex with G3BP1.